MNXR131975: cyclohexane-1-carbonyl-CoA:NADP+ 1-oxidoreductase

Reaction: H(+) + cyclohex-1-ene-1-carbonyl-CoA + NADPH = cyclohexane-1-carbonyl-CoA + NADP(+)
Mass and charge balanced.
Compounds:
- H(+) (MNXM1; mnx:PROTON), H, charge 1, SMILES [H+]
- cyclohex-1-ene-1-carbonyl-CoA (MNXM3956; chebi:76270), C28H40N7O17P3S, charge -4, SMILES CC(C)(COP(=O)([O-])OP(=O)([O-])OC[C@H]1O[C@@H](N2C=NC3=C2N=CN=C3N)[C@H](O)[C@@H]1OP(=O)([O-])[O-])[C@@H](O)C(=O)NCCC(=O)NCCSC(=O)C1=CCCCC1
- NADPH (MNXM738702; chebi:57783), C21H26N7O17P3, charge -4, SMILES NC(=O)C1=CN([C@@H]2O[C@H](COP(=O)([O-])OP(=O)([O-])OC[C@H]3O[C@@H](N4C=NC5=C4N=CN=C5N)[C@H](OP(=O)([O-])[O-])[C@@H]3O)[C@@H](O)[C@H]2O)C=CC1
- cyclohexane-1-carbonyl-CoA (MNXM5111; chebi:76271), C28H42N7O17P3S, charge -4, SMILES CC(C)(COP(=O)([O-])OP(=O)([O-])OC[C@H]1O[C@@H](N2C=NC3=C2N=CN=C3N)[C@H](O)[C@@H]1OP(=O)([O-])[O-])[C@@H](O)C(=O)NCCC(=O)NCCSC(=O)C1CCCCC1
- NADP(+) (MNXM5; chebi:58349), C21H25N7O17P3, charge -3, SMILES NC(=O)C1=CC=C[N+]([C@@H]2O[C@H](COP(=O)([O-])OP(=O)([O-])OC[C@H]3O[C@@H](N4C=NC5=C4N=CN=C5N)[C@H](OP(=O)([O-])[O-])[C@@H]3O)[C@@H](O)[C@H]2O)=C1
EC numbers: 1.3; 1.3.1.120 (cyclohexane-1-carbonyl-CoA reductase (NADP(+)))

The same reaction in each source database:
- KEGG R12453 (cyclohexane-1-carbonyl-CoA:NADP+ 1-oxidoreductase): Cyclohexane-1-carbonyl-CoA + NADP+ <=> Cyclohex-1-ene-1-carbonyl-CoA + NADPH + H+
- MetaCyc RXN-20430: cyclohexane-1-carbonyl-CoA + NADP+ <= cyclohex-1-ene-1-carbonyl-CoA + NADPH + H+
- Rhea 59988: cyclohexane-1-carbonyl-CoA + NADP(+) = cyclohex-1-ene-1-carbonyl-CoA + NADPH + H(+)
- SABIO-RK 13358: H+ + NADPH + Cyclohex-1-ene-1-carboxyl-CoA = NADP+ + Cyclohexane-1-carboxyl-CoA
